Caption: YAP promotes cancer cell survival and resistance to RAF-MEK-targeting agents. Shown is schematic of the role of YAP in BRAF- and RAS-mutant tumor cells and the potential integrative function of YAP in resistance to MAPK pathway inhibitors. YAP inhibition along with MAPK pathway inhibition enables complete anti-tumor response, in contrast to either YAP inhibition or MAPK pathway inhibition alone. MAPK, mitogen activated protein kinase; YAP, yes-associated protein.
Paper: YAP in MAPK pathway targeted therapy resistance. Keith T Flaherty, et al. Cell Cycle. 2015 Jun 15;14(12):1765-1766. PMC4612653, F1
Pathway figure: YAP promotes cancer cell survival and resistance to RAF-MEK-targeting agents
